Organism: Staphylococcus aureus (strain JH1)

Sub-pathway: malonyl-CoA from acetyl-CoA
Step 1 of 1: Acetyl-coenzyme A carboxylase carboxyl transferase subunit alpha, gene accA (SaurJH1_1790), UniProt A6U2G6, EC 2.1.3.15
  N(6)-carboxybiotinyl-L-lysyl-[protein] + acetyl-CoA = N(6)-biotinyl-L-lysyl-[protein] + malonyl-CoA [RHEA:54728]
  Location: Cytoplasm
  Function: Component of the acetyl coenzyme A carboxylase (ACC) complex. First, biotin carboxylase catalyzes the carboxylation of biotin on its carrier protein (BCCP) and then the CO(2) group is transferred by the carboxyltransferase to acetyl-CoA to form malonyl-CoA.
  Evidence for the pathway: by sequence model
Step 1 of 1: Acetyl-coenzyme A carboxylase carboxyl transferase subunit beta, gene accD (SaurJH1_1791), UniProt A6U2G7, EC 2.1.3.15
  N(6)-carboxybiotinyl-L-lysyl-[protein] + acetyl-CoA = N(6)-biotinyl-L-lysyl-[protein] + malonyl-CoA [RHEA:54728]
  Cofactors: Zn(2+)
  Location: Cytoplasm
  Evidence for the pathway: by sequence model

Pathway: malonyl-CoA biosynthesis (lipid metabolism) in Staphylococcus aureus (strain JH1).
